Organism: Streptomyces fradiae (Streptomyces roseoflavus)

Sub-pathway: 5-amino-1-(5-phospho-D-ribosyl)imidazole from N(2)-formyl-N(1)-(5-phospho-D-ribosyl)glycinamide
Step 2 of 2: Putative phosphoribosylformylglycinamidine cyclo-ligase, gene purM, UniProt P40178, EC 6.3.3.1
  2-formamido-N(1)-(5-O-phospho-beta-D-ribosyl)acetamidine + ATP = 5-amino-1-(5-phospho-beta-D-ribosyl)imidazole + ADP + phosphate + H(+) [RHEA:23032]
  Location: Cytoplasm

Pathway: IMP biosynthesis via de novo pathway (purine metabolism) in Streptomyces fradiae (Streptomyces roseoflavus).
